4-hydroxybenzoate polyprenyltransferase, mitochondrial (COQ2, UniProt Q96H96)

Organism: Homo sapiens
EC: 2.5.1.39

Function:
Catalyzes the prenylation of para-hydroxybenzoate (PHB) with an all-trans polyprenyl group. Mediates the second step in the final reaction sequence of coenzyme Q (CoQ) biosynthesis, which is the condensation of the polyisoprenoid side chain with PHB.

Reactions catalysed:
4-Hydroxybenzoic acid + All-trans-hexaprenyl diphosphate => 3-Hexaprenyl-4-hydroxybenzoic acid + Pyrophosphate